IMP biosynthesis via de novo pathway in Burkholderia vietnamiensis (strain G4 / LMG 22486) (Burkholderia cepacia (strain R1808))

Class: Purine metabolism

Sub-pathway: 5-formamido-1-(5-phospho-D-ribosyl)imidazole-4-carboxamide from 5-amino-1-(5-phospho-D-ribosyl)imidazole-4-carboxamide (10-formyl THF route)
Step 1 of 1: Bifunctional purine biosynthesis protein PurH, gene purH (Bcep1808_0656), UniProt A4JBL5, EC 2.1.2.3, 3.5.4.10
  (6R)-10-formyltetrahydrofolate + 5-amino-1-(5-phospho-beta-D-ribosyl)imidazole-4-carboxamide = 5-formamido-1-(5-phospho-D-ribosyl)imidazole-4-carboxamide + (6S)-5,6,7,8-tetrahydrofolate [RHEA:22192]
  IMP + H2O = 5-formamido-1-(5-phospho-D-ribosyl)imidazole-4-carboxamide [RHEA:18445]
  Evidence for the pathway: by sequence model

Sub-pathway: IMP from 5-formamido-1-(5-phospho-D-ribosyl)imidazole-4-carboxamide
Step 1 of 1: Bifunctional purine biosynthesis protein PurH, gene purH (Bcep1808_0656), UniProt A4JBL5, EC 2.1.2.3, 3.5.4.10
  (6R)-10-formyltetrahydrofolate + 5-amino-1-(5-phospho-beta-D-ribosyl)imidazole-4-carboxamide = 5-formamido-1-(5-phospho-D-ribosyl)imidazole-4-carboxamide + (6S)-5,6,7,8-tetrahydrofolate [RHEA:22192]
  IMP + H2O = 5-formamido-1-(5-phospho-D-ribosyl)imidazole-4-carboxamide [RHEA:18445]
  Evidence for the pathway: by sequence model

Sub-pathway: N(2)-formyl-N(1)-(5-phospho-D-ribosyl)glycinamide from N(1)-(5-phospho-D-ribosyl)glycinamide (formate route)
Step 1 of 1: Formate-dependent phosphoribosylglycinamide formyltransferase, gene purT (Bcep1808_2408), UniProt A4JGK4, EC 6.3.1.21
  N(1)-(5-phospho-beta-D-ribosyl)glycinamide + formate + ATP => N(2)-formyl-N(1)-(5-phospho-beta-D-ribosyl)glycinamide + ADP + phosphate + H(+) [RHEA:24829]
  Function: Involved in the de novo purine biosynthesis. Catalyzes the transfer of formate to 5-phospho-ribosyl-glycinamide (GAR), producing 5-phospho-ribosyl-N-formylglycinamide (FGAR). Formate is provided by PurU via hydrolysis of 10-formyl-tetrahydrofolate.
  Evidence for the pathway: by sequence model

Sub-pathway: 5-amino-1-(5-phospho-D-ribosyl)imidazole from N(2)-formyl-N(1)-(5-phospho-D-ribosyl)glycinamide
Step 2 of 2: Phosphoribosylformylglycinamidine cyclo-ligase, gene purM (Bcep1808_0721), UniProt A4JBT0, EC 6.3.3.1
  2-formamido-N(1)-(5-O-phospho-beta-D-ribosyl)acetamidine + ATP = 5-amino-1-(5-phospho-beta-D-ribosyl)imidazole + ADP + phosphate + H(+) [RHEA:23032]
  Location: Cytoplasm
  Evidence for the pathway: by sequence model
